# nucleoside deoxyribosyltransferase
KEGG ortholog K08728
EC: 2.4.2.6

Functional classification
- KEGG Orthology (KO) > Not Included in Pathway or Brite > Unclassified: metabolism > Enzymes with EC numbers
- Enzymes > 2. Transferases > 2.4  Glycosyltransferases > 2.4.2  Pentosyltransferases > 2.4.2.6  nucleoside deoxyribosyltransferase

Cross-references
- GO: 0050144

References
- Armstrong SR et al. Crystal structures of nucleoside 2-deoxyribosyltransferase in native and ligand-bound forms reveal architecture of the active site. Structure 4:97-107 (1996) PMID:8805514
- Kaminski PA and Labesse G. Phosphodeoxyribosyltransferases, designed enzymes for deoxyribonucleotides synthesis. J Biol Chem 288:6534-41 (2013) doi:10.1074/jbc.M112.446492
